Sdk1 (MGI:MGI:2444413)
GO-CAM causal activity model. Organism: Mus musculus.

Annotated activities:
- Sdk1 has no recorded molecular function [GO_REF:0000015]
- Sdk1 acts causally upstream of or within regulation of dendritic spine development [PMID 24449909]
- Sdk1 acts causally upstream of or within behavioral response to cocaine [PMID 24449909]